Transport, extracellular in Homo sapiens (part 18 of 20)
Subsystem of Recon3D flux-consistent model, a genome-scale metabolic model of Homo sapiens, version 3.01. It holds 2652 reactions and 291 genes.

- 11-Cis-Eicosenoate [extracellular space] → 11-Cis-Eicosenoate [cytosol]. HMR 0292, encoded by SLC27A6 or FABP3 or SLC27A1 or CD36 or SLC27A3 or FABP2 or FABP1 or FABP7 or FABP5 or SLC27A4 or FABP6 or FABP4 or FABP12 or FABP9.
- 10Z-Heptadecenoic Acid [extracellular space] → 10Z-Heptadecenoic Acid [cytosol]. HMR 0240, encoded by SLC27A6 or FABP3 or SLC27A1 or CD36 or SLC27A3 or FABP2 or FABP1 or FABP7 or FABP5 or SLC27A4 or FABP6 or FABP4 or FABP12 or FABP9.
- H2O [cytosol] + ATP [cytosol] + 10Z-Heptadecenoic Acid [cytosol] → H+ [cytosol] + ADP [cytosol] + Orthophosphate [cytosol] + 10Z-Heptadecenoic Acid [extracellular space]. HMR 0243, encoded by ABCA1.
- 11Z,14Z-Eicosadienoic Acid [extracellular space] → 11Z,14Z-Eicosadienoic Acid [cytosol]. HMR 0428, encoded by SLC27A6 or FABP3 or SLC27A1 or CD36 or SLC27A3 or FABP2 or FABP1 or FABP7 or FABP5 or SLC27A4 or FABP6 or FABP4 or FABP12 or FABP9.
- H2O [cytosol] + ATP [cytosol] + 11Z,14Z-Eicosadienoic Acid [cytosol] → H+ [cytosol] + ADP [cytosol] + Orthophosphate [cytosol] + 11Z,14Z-Eicosadienoic Acid [extracellular space]. HMR 0431, encoded by ABCA1.
- 11Z,14Z,17Z-Eicosatrienoic Acid [extracellular space] → 11Z,14Z,17Z-Eicosatrienoic Acid [cytosol]. HMR 0380, encoded by SLC27A6 or FABP3 or SLC27A1 or CD36 or SLC27A3 or FABP2 or FABP1 or FABP7 or FABP5 or SLC27A4 or FABP6 or FABP4 or FABP12 or FABP9.
- H2O [cytosol] + ATP [cytosol] + 11Z,14Z,17Z-Eicosatrienoic Acid [cytosol] → H+ [cytosol] + ADP [cytosol] + Orthophosphate [cytosol] + 11Z,14Z,17Z-Eicosatrienoic Acid [extracellular space]. HMR 0383, encoded by ABCA1.
- 13Z-Eicosenoic Acid [extracellular space] → 13Z-Eicosenoic Acid [cytosol]. HMR 0288, encoded by SLC27A6 or FABP3 or SLC27A1 or CD36 or SLC27A3 or FABP2 or FABP1 or FABP7 or FABP5 or SLC27A4 or FABP6 or FABP4 or FABP12 or FABP9.
- H2O [cytosol] + ATP [cytosol] + 13Z-Eicosenoic Acid [cytosol] → H+ [cytosol] + ADP [cytosol] + Orthophosphate [cytosol] + 13Z-Eicosenoic Acid [extracellular space]. HMR 0291, encoded by ABCA1.
- 13Z-Octadecenoic Acid [extracellular space] → 13Z-Octadecenoic Acid [cytosol]. HMR 0254, encoded by SLC27A6 or FABP3 or SLC27A1 or CD36 or SLC27A3 or FABP2 or FABP1 or FABP7 or FABP5 or SLC27A4 or FABP6 or FABP4 or FABP12 or FABP9.
- H2O [cytosol] + ATP [cytosol] + 13Z-Octadecenoic Acid [cytosol] → H+ [cytosol] + ADP [cytosol] + Orthophosphate [cytosol] + 13Z-Octadecenoic Acid [extracellular space]. HMR 0257, encoded by ABCA1.
- 13Z,16Z-Docosadienoic Acid [extracellular space] → 13Z,16Z-Docosadienoic Acid [cytosol]. HMR 0432, encoded by SLC27A6 or FABP3 or SLC27A1 or CD36 or SLC27A3 or FABP2 or FABP1 or FABP7 or FABP5 or SLC27A4 or FABP6 or FABP4 or FABP12 or FABP9.
- H2O [cytosol] + ATP [cytosol] + 13Z,16Z-Docosadienoic Acid [cytosol] → H+ [cytosol] + ADP [cytosol] + Orthophosphate [cytosol] + 13Z,16Z-Docosadienoic Acid [extracellular space]. HMR 0435, encoded by ABCA1.
- 7Z-Octadecenoic Acid [extracellular space] → 7Z-Octadecenoic Acid [cytosol]. HMR 0270, encoded by SLC27A6 or FABP3 or SLC27A1 or CD36 or SLC27A3 or FABP2 or FABP1 or FABP7 or FABP5 or SLC27A4 or FABP6 or FABP4 or FABP12 or FABP9.
- H2O [cytosol] + ATP [cytosol] + 7Z-Octadecenoic Acid [cytosol] → H+ [cytosol] + ADP [cytosol] + Orthophosphate [cytosol] + 7Z-Octadecenoic Acid [extracellular space]. HMR 0273, encoded by ABCA1.
- 7Z-Tetradecenoic Acid [extracellular space] → 7Z-Tetradecenoic Acid [cytosol]. HMR 0203, encoded by SLC27A6 or FABP3 or SLC27A1 or CD36 or SLC27A3 or FABP2 or FABP1 or FABP7 or FABP5 or SLC27A4 or FABP6 or FABP4 or FABP12 or FABP9.
- H2O [cytosol] + ATP [cytosol] + 7Z-Tetradecenoic Acid [cytosol] → H+ [cytosol] + ADP [cytosol] + Orthophosphate [cytosol] + 7Z-Tetradecenoic Acid [extracellular space]. HMR 0207, encoded by ABCA1.
- 10Z,13Z,16Z,19Z-Docosatetraenoic Acid [extracellular space] → 10Z,13Z,16Z,19Z-Docosatetraenoic Acid [cytosol]. HMR 0388, encoded by SLC27A6 or FABP3 or SLC27A1 or CD36 or SLC27A3 or FABP2 or FABP1 or FABP7 or FABP5 or SLC27A4 or FABP6 or FABP4 or FABP12 or FABP9.
- H2O [cytosol] + ATP [cytosol] + 10Z,13Z,16Z,19Z-Docosatetraenoic Acid [cytosol] → H+ [cytosol] + ADP [cytosol] + Orthophosphate [cytosol] + 10Z,13Z,16Z,19Z-Docosatetraenoic Acid [extracellular space]. HMR 0391, encoded by ABCA1.
- 10Z,13Z,16Z-Docosatriynoic Acid [extracellular space] → 10Z,13Z,16Z-Docosatriynoic Acid [cytosol]. HMR 0436, encoded by SLC27A6 or FABP3 or SLC27A1 or CD36 or SLC27A3 or FABP2 or FABP1 or FABP7 or FABP5 or SLC27A4 or FABP6 or FABP4 or FABP12 or FABP9.
- H2O [cytosol] + ATP [cytosol] + 10Z,13Z,16Z-Docosatriynoic Acid [cytosol] → H+ [cytosol] + ADP [cytosol] + Orthophosphate [cytosol] + 10Z,13Z,16Z-Docosatriynoic Acid [extracellular space]. HMR 0439, encoded by ABCA1.
- 12Z,15Z,18Z,21Z-Tetracosatetraenoic Acid [extracellular space] → 12Z,15Z,18Z,21Z-Tetracosatetraenoic Acid [cytosol]. HMR 0392, encoded by SLC27A6 or FABP3 or SLC27A1 or CD36 or SLC27A3 or FABP2 or FABP1 or FABP7 or FABP5 or SLC27A4 or FABP6 or FABP4 or FABP12 or FABP9.
- H2O [cytosol] + ATP [cytosol] + 12Z,15Z,18Z,21Z-Tetracosatetraenoic Acid [cytosol] → H+ [cytosol] + ADP [cytosol] + Orthophosphate [cytosol] + 12Z,15Z,18Z,21Z-Tetracosatetraenoic Acid [extracellular space]. HMR 0395, encoded by ABCA1.
- 13Z,16Z,19Z-Docosatrienoic Acid [extracellular space] → 13Z,16Z,19Z-Docosatrienoic Acid [cytosol]. HMR 0384, encoded by SLC27A6 or FABP3 or SLC27A1 or CD36 or SLC27A3 or FABP2 or FABP1 or FABP7 or FABP5 or SLC27A4 or FABP6 or FABP4 or FABP12 or FABP9.
- H2O [cytosol] + ATP [cytosol] + 13Z,16Z,19Z-Docosatrienoic Acid [cytosol] → H+ [cytosol] + ADP [cytosol] + Orthophosphate [cytosol] + 13Z,16Z,19Z-Docosatrienoic Acid [extracellular space]. HMR 0387, encoded by ABCA1.
- 7Z-Hexadecenoic Acid [extracellular space] → 7Z-Hexadecenoic Acid [cytosol]. HMR 0232, encoded by SLC27A6 or FABP3 or SLC27A1 or CD36 or SLC27A3 or FABP2 or FABP1 or FABP7 or FABP5 or SLC27A4 or FABP6 or FABP4 or FABP12 or FABP9.
- H2O [cytosol] + ATP [cytosol] + 7Z-Hexadecenoic Acid [cytosol] → H+ [cytosol] + ADP [cytosol] + Orthophosphate [cytosol] + 7Z-Hexadecenoic Acid [extracellular space]. HMR 0235, encoded by ABCA1.
- 8Z,11Z-Eicosadienoic Acid [extracellular space] → 8Z,11Z-Eicosadienoic Acid [cytosol]. HMR 0300, encoded by SLC27A6 or FABP3 or SLC27A1 or CD36 or SLC27A3 or FABP2 or FABP1 or FABP7 or FABP5 or SLC27A4 or FABP6 or FABP4 or FABP12 or FABP9.
- H2O [cytosol] + ATP [cytosol] + 8Z,11Z-Eicosadienoic Acid [cytosol] → H+ [cytosol] + ADP [cytosol] + Orthophosphate [cytosol] + 8Z,11Z-Eicosadienoic Acid [extracellular space]. HMR 0303, encoded by ABCA1.
- 9Z-Eicosenoic Acid [extracellular space] → 9Z-Eicosenoic Acid [cytosol]. HMR 0296, encoded by SLC27A6 or FABP3 or SLC27A1 or CD36 or SLC27A3 or FABP2 or FABP1 or FABP7 or FABP5 or SLC27A4 or FABP6 or FABP4 or FABP12 or FABP9.
- H2O [cytosol] + ATP [cytosol] + 9Z-Eicosenoic Acid [cytosol] → H+ [cytosol] + ADP [cytosol] + Orthophosphate [cytosol] + 9Z-Eicosenoic Acid [extracellular space]. HMR 0299, encoded by ABCA1.
- 9Z-Heptadecenoic Acid [extracellular space] → 9Z-Heptadecenoic Acid [cytosol]. HMR 0244, encoded by SLC27A6 or FABP3 or SLC27A1 or CD36 or SLC27A3 or FABP2 or FABP1 or FABP7 or FABP5 or SLC27A4 or FABP6 or FABP4 or FABP12 or FABP9.
- H2O [cytosol] + ATP [cytosol] + 9Z-Heptadecenoic Acid [cytosol] → H+ [cytosol] + ADP [cytosol] + Orthophosphate [cytosol] + 9Z-Heptadecenoic Acid [extracellular space]. HMR 0247, encoded by ABCA1.
- 11Z-Docosenoic Acid [extracellular space] → 11Z-Docosenoic Acid [cytosol]. HMR 0322, encoded by SLC27A6 or FABP3 or SLC27A1 or CD36 or SLC27A3 or FABP2 or FABP1 or FABP7 or FABP5 or SLC27A4 or FABP6 or FABP4 or FABP12 or FABP9.
- H2O [cytosol] + ATP [cytosol] + 11Z-Docosenoic Acid [cytosol] → H+ [cytosol] + ADP [cytosol] + Orthophosphate [cytosol] + 11Z-Docosenoic Acid [extracellular space]. HMR 0325, encoded by ABCA1.
- Heneicosanoic Acid [extracellular space] → Heneicosanoic Acid [cytosol]. HMR 0308, encoded by SLC27A6 or FABP3 or SLC27A1 or CD36 or SLC27A3 or FABP2 or FABP1 or FABP7 or FABP5 or SLC27A4 or FABP6 or FABP4 or FABP12 or FABP9.
- H2O [cytosol] + ATP [cytosol] + Heneicosanoic Acid [cytosol] → H+ [cytosol] + ADP [cytosol] + Orthophosphate [cytosol] + Heneicosanoic Acid [extracellular space]. HMR 0311, encoded by ABCA1.
- 5Z,8Z,11Z-Eicosatrienoic Acid [extracellular space] → 5Z,8Z,11Z-Eicosatrienoic Acid [cytosol]. HMR 0304, encoded by SLC27A6 or FABP3 or SLC27A1 or CD36 or SLC27A3 or FABP2 or FABP1 or FABP7 or FABP5 or SLC27A4 or FABP6 or FABP4 or FABP12 or FABP9.
- H2O [cytosol] + ATP [cytosol] + 5Z,8Z,11Z-Eicosatrienoic Acid [cytosol] → H+ [cytosol] + ADP [cytosol] + Orthophosphate [cytosol] + 5Z,8Z,11Z-Eicosatrienoic Acid [extracellular space]. HMR 0307, encoded by ABCA1.
- Nonadecanoic Acid [extracellular space] → Nonadecanoic Acid [cytosol]. HMR 0278, encoded by SLC27A6 or FABP3 or SLC27A1 or CD36 or SLC27A3 or FABP2 or FABP1 or FABP7 or FABP5 or SLC27A4 or FABP6 or FABP4 or FABP12 or FABP9.
- H2O [cytosol] + ATP [cytosol] + Nonadecanoic Acid [cytosol] → H+ [cytosol] + ADP [cytosol] + Orthophosphate [cytosol] + Nonadecanoic Acid [extracellular space]. HMR 0281, encoded by ABCA1.
- 5Z-Tetradecenoic Acid [extracellular space] → 5Z-Tetradecenoic Acid [cytosol]. HMR 0208, encoded by SLC27A6 or FABP3 or SLC27A1 or CD36 or SLC27A3 or FABP2 or FABP1 or FABP7 or FABP5 or SLC27A4 or FABP6 or FABP4 or FABP12 or FABP9.
- H2O [cytosol] + ATP [cytosol] + 5Z-Tetradecenoic Acid [cytosol] → H+ [cytosol] + ADP [cytosol] + Orthophosphate [cytosol] + 5Z-Tetradecenoic Acid [extracellular space]. HMR 0211, encoded by ABCA1.
- Tricosanoic Acid [extracellular space] → Tricosanoic Acid [cytosol]. HMR 0326, encoded by SLC27A6 or FABP3 or SLC27A1 or CD36 or SLC27A3 or FABP2 or FABP1 or FABP7 or FABP5 or SLC27A4 or FABP6 or FABP4 or FABP12 or FABP9.
- H2O [cytosol] + ATP [cytosol] + Tricosanoic Acid [cytosol] → H+ [cytosol] + ADP [cytosol] + Orthophosphate [cytosol] + Tricosanoic Acid [extracellular space]. HMR 0329, encoded by ABCA1.
- Tridecanoic Acid [extracellular space] → Tridecanoic Acid [cytosol]. HMR 0191, encoded by SLC27A6 or FABP3 or SLC27A1 or CD36 or SLC27A3 or FABP2 or FABP1 or FABP7 or FABP5 or SLC27A4 or FABP6 or FABP4 or FABP12 or FABP9.
- H2O [cytosol] + ATP [cytosol] + Tridecanoic Acid [cytosol] → H+ [cytosol] + ADP [cytosol] + Orthophosphate [cytosol] + Tridecanoic Acid [extracellular space]. HMR 0194, encoded by ABCA1.
- 17Z-Hexacosenoic Acid [extracellular space] → 17Z-Hexacosenoic Acid [cytosol]. HMR 0344, encoded by SLC27A6 or FABP3 or SLC27A1 or CD36 or SLC27A3 or FABP2 or FABP1 or FABP7 or FABP5 or SLC27A4 or FABP6 or FABP4 or FABP12 or FABP9.
- H2O [cytosol] + ATP [cytosol] + 17Z-Hexacosenoic Acid [cytosol] → H+ [cytosol] + ADP [cytosol] + Orthophosphate [cytosol] + 17Z-Hexacosenoic Acid [extracellular space]. HMR 0347, encoded by ABCA1.
- Adrenic Acid [extracellular space] ⇌ Adrenic Acid [cytosol]. Fatty Acid Transport via Diffusion, no gene assigned. PMID 11788354, 12864740.
- Sodium [cytosol] + Adrenic Acid [cytosol] ⇌ Sodium [extracellular space] + Adrenic Acid [extracellular space]. Fatty Acid Electroneutral Transport, encoded by SLC27A5 or SLC27A2. PMID 10479480, 12856180, 15522816. electroneutral transport NJ
- H2O [cytosol] + ATP [cytosol] + Adrenic Acid [cytosol] → H+ [cytosol] + ADP [cytosol] + Orthophosphate [cytosol] + Adrenic Acid [extracellular space]. HMR 0415, encoded by ABCA1.
- Arachidic Acid [extracellular space] ⇌ Arachidic Acid [cytosol]. Fatty Acid Transport via Diffusion, no gene assigned. PMID 11788354, 12864740.
- Sodium [cytosol] + Arachidic Acid [cytosol] ⇌ Sodium [extracellular space] + Arachidic Acid [extracellular space]. Fatty Acid Electroneutral Transport, encoded by SLC27A5. PMID 10479480, 12856180, 15522816. electroneutral transport NJ
- ATP [cytosol] + CoA [cytosol] + Arachidic Acid [extracellular space] → AMP [cytosol] + Diphosphate [cytosol] + Arachidoyl Coenzyme A [cytosol]. Uptake of Arachidate, no gene assigned. PMID 10518211, 20086080, 12856180.
- H2O [cytosol] + ATP [cytosol] + Arachidic Acid [cytosol] → H+ [cytosol] + ADP [cytosol] + Orthophosphate [cytosol] + Arachidic Acid [extracellular space]. HMR 0287, encoded by ABCA1.
- Docosapentaenoic Acid [extracellular space] ⇌ Docosapentaenoic Acid [cytosol]. Fatty Acid Transport via Diffusion, no gene assigned. PMID 11788354, 12864740.
- H2O [cytosol] + ATP [cytosol] + Docosapentaenoic Acid [cytosol] → H+ [cytosol] + ADP [cytosol] + Orthophosphate [cytosol] + Docosapentaenoic Acid [extracellular space]. HMR 0367, encoded by ABCA1.
- Cervonic Acid, C22:6 N-3 [extracellular space] ⇌ Cervonic Acid, C22:6 N-3 [cytosol]. Fatty Acid Transport via Diffusion, no gene assigned. PMID 11788354, 12864740.
- Sodium [cytosol] + Cervonic Acid, C22:6 N-3 [cytosol] ⇌ Sodium [extracellular space] + Cervonic Acid, C22:6 N-3 [extracellular space]. Fatty Acid Electroneutral Transport, encoded by SLC27A5 or SLC27A2. PMID 10479480, 12856180, 15522816. electroneutral transport NJ
- H2O [cytosol] + ATP [cytosol] + Cervonic Acid, C22:6 N-3 [cytosol] → H+ [cytosol] + ADP [cytosol] + Orthophosphate [cytosol] + Cervonic Acid, C22:6 N-3 [extracellular space]. Transport of Docosahexaenoate, no gene assigned. PMID 24653705, 9831619, 5555776, 23104810. ABC transport for very long chain fatty acids
- (4Z,7Z,10Z,13Z,16Z)-Docosa-4,7,10,13,16-Pentaenoic Acid [extracellular space] ⇌ (4Z,7Z,10Z,13Z,16Z)-Docosa-4,7,10,13,16-Pentaenoic Acid [cytosol]. Fatty Acid Transport via Diffusion, no gene assigned. PMID 11788354, 12864740.
- H2O [cytosol] + ATP [cytosol] + (4Z,7Z,10Z,13Z,16Z)-Docosa-4,7,10,13,16-Pentaenoic Acid [cytosol] → H+ [cytosol] + ADP [cytosol] + Orthophosphate [cytosol] + (4Z,7Z,10Z,13Z,16Z)-Docosa-4,7,10,13,16-Pentaenoic Acid [extracellular space]. HMR 0427, encoded by ABCA1.
- Dihomo-Gamma-Linolenate [extracellular space] ⇌ Dihomo-Gamma-Linolenate [cytosol]. Fatty Acid Transport via Diffusion, encoded by SLC27A5. PMID 11788354, 12864740.
- H2O [cytosol] + ATP [cytosol] + Dihomo-Gamma-Linolenate [cytosol] → H+ [cytosol] + ADP [cytosol] + Orthophosphate [cytosol] + Dihomo-Gamma-Linolenate [extracellular space]. ATP-Binding Cassette (ABC) Tcdb:3.A.1.211.1 (EC 1.3.1.27), encoded by ABCA1. PMID 16858612.
- Omega-3-Arachidonic Acid [extracellular space] ⇌ Omega-3-Arachidonic Acid [cytosol]. Transport of Omega-3-Arachidonic Acid (Diffusion), no gene assigned. PMID 11788354, 12864740.
- H2O [cytosol] + ATP [cytosol] + Omega-3-Arachidonic Acid [cytosol] → H+ [cytosol] + ADP [cytosol] + Orthophosphate [cytosol] + Omega-3-Arachidonic Acid [extracellular space]. HMR 0359, encoded by ABCA1.
- (9E)-Octadecenoic Acid [extracellular space] ⇌ (9E)-Octadecenoic Acid [cytosol]. Fatty Acid Transport via Diffusion, encoded by SLC27A2. PMID 11788354, 12864740.
- H2O [cytosol] + ATP [cytosol] + (9E)-Octadecenoic Acid [cytosol] → H+ [cytosol] + ADP [cytosol] + Orthophosphate [cytosol] + (9E)-Octadecenoic Acid [extracellular space]. ATP-Binding Cassette (ABC) Tcdb:3.A.1.211.1 (EC 1.3.3.6), encoded by ABCA1. PMID 16858612.
- Sodium [cytosol] + Hexadecanoate (N-C16:0) [cytosol] ⇌ Sodium [extracellular space] + Hexadecanoate (N-C16:0) [extracellular space]. Fatty Acid Electroneutral Transport, encoded by SLC27A1 or SLC27A4 or SLC27A1 or SLC27A3. PMID 12856180, 15522816, 9878842. electroneutral transport NJ
- Hexadecanoate (N-C16:0) [extracellular space] ⇌ Hexadecanoate (N-C16:0) [cytosol]. Fatty Acid Transport via Diffusion, encoded by SLC27A5. PMID 11788354, 12864740.
- H2O [cytosol] + ATP [cytosol] + Hexadecanoate (N-C16:0) [cytosol] → H+ [cytosol] + ADP [cytosol] + Orthophosphate [cytosol] + Hexadecanoate (N-C16:0) [extracellular space]. ATP-Binding Cassette (ABC) Tcdb:3.A.1.211.1 (EC 1.3.3.6), encoded by ABCA1. PMID 16858612.
- ATP [cytosol] + CoA [cytosol] + Hexadecanoate (N-C16:0) [extracellular space] → AMP [cytosol] + Diphosphate [cytosol] + Palmitoyl Coenzyme A (N-C16:0 Coenzyme A) [cytosol]. Transport of Hexadecanoate (EC 6.2.1.3), encoded by SLC27A4. PMID 10518211, 20086080, 12856180. major intestinal fatty acid transport protein, may also act in co-ordination with acyl co-A synthetase. The transport is ATP driven, further the transporter itself has fatty acid activating enzymic properties (PMID: 12856180).
- Cerotic Acid [extracellular space] ⇌ Cerotic Acid [cytosol]. Fatty Acid Transport via Diffusion, no gene assigned. PMID 11788354, 12864740.
- H2O [cytosol] + ATP [cytosol] + Cerotic Acid [cytosol] → H+ [cytosol] + ADP [cytosol] + Orthophosphate [cytosol] + Cerotic Acid [extracellular space]. HMR 0343, encoded by ABCA1.
- Margaric Acid [extracellular space] ⇌ Margaric Acid [cytosol]. Fatty Acid Transport via Diffusion, no gene assigned.
- H2O [cytosol] + ATP [cytosol] + Margaric Acid [cytosol] → H+ [cytosol] + ADP [cytosol] + Orthophosphate [cytosol] + Margaric Acid [extracellular space]. HMR 0239, encoded by ABCA1.
- Sodium [cytosol] + Lignocerate [cytosol] ⇌ Sodium [extracellular space] + Lignocerate [extracellular space]. Fatty Acid Electroneutral Transport, encoded by SLC27A5 or SLC27A2. PMID 10479480, 12856180, 15522816. electroneutral transport NJ
- Lignocerate [extracellular space] ⇌ Lignocerate [cytosol]. Fatty Acid Transport via Diffusion, encoded by SLC27A2. PMID 11788354, 12864740.
- H2O [cytosol] + ATP [cytosol] + Lignocerate [cytosol] → H+ [cytosol] + ADP [cytosol] + Orthophosphate [cytosol] + Lignocerate [extracellular space]. ATP-Binding Cassette (ABC) Tcdb:3.A.1.211.1, encoded by ABCA1. PMID 16858612.
- ATP [cytosol] + CoA [cytosol] + Lignocerate [extracellular space] → AMP [cytosol] + Diphosphate [cytosol] + Tetracosanoyl Coenzyme A [cytosol]. Lignocerate Transport by FATP, encoded by SLC27A1 or SLC27A2.
- Linoelaidic Acid (All Trans C18:2) [extracellular space] ⇌ Linoelaidic Acid (All Trans C18:2) [cytosol]. Fatty Acid Transport via Diffusion, no gene assigned. PMID 11788354, 12864740.
- H2O [cytosol] + ATP [cytosol] + Linoelaidic Acid (All Trans C18:2) [cytosol] → H+ [cytosol] + ADP [cytosol] + Orthophosphate [cytosol] + Linoelaidic Acid (All Trans C18:2) [extracellular space]. HMR 0277, encoded by ABCA1.
- Linoleate [extracellular space] ⇌ Linoleate [cytosol]. Linoleic Acid (N-C18:2) Transport in via Diffusion, encoded by SLC27A5. PMID 11788354, 12864740.
- H2O [cytosol] + ATP [cytosol] + Linoleate [cytosol] → H+ [cytosol] + ADP [cytosol] + Orthophosphate [cytosol] + Linoleate [extracellular space]. ATP-Binding Cassette (ABC) Tcdb:3.A.1.211.1 (EC 1.3.3.6), encoded by ABCA1. PMID 16858612.
- ATP [cytosol] + CoA [cytosol] + Linoleate [extracellular space] → AMP [cytosol] + Diphosphate [cytosol] + Linoleic Coenzyme A [cytosol]. Uptake of Linoleic Acid, encoded by SLC27A4. PMID 10518211, 20086080, 12856180. major intestinal fatty acid transport protein, may also act in co-ordination with acyl co-A synthetase. The transport is ATP driven, further the transporter itself has fatty acid activating enzymic properties (PMID: 12856180).
- Alpha-Linolenate [extracellular space] ⇌ Alpha-Linolenate [cytosol]. Fatty Acid Transport via Diffusion, encoded by SLC27A5. PMID 11788354, 12864740.
- H2O [cytosol] + ATP [cytosol] + Alpha-Linolenate [cytosol] → H+ [cytosol] + ADP [cytosol] + Orthophosphate [cytosol] + Alpha-Linolenate [extracellular space]. ATP-Binding Cassette (ABC) Tcdb:3.A.1.211.1, encoded by ABCA1. PMID 16858612.
- Smcfa-Blood-Pool → 0.125 Octanoate (N-C8:0) + 0.125 Decanoate (N-C10:0) + 0.125 Butyrate + 0.125 Nonanoic Acid + 0.125 Heptylic Acid + 0.125 Undecylic Acid + 0.125 Valeric Acid + 0.125 Caproic Acid in the extracellular space. HMR 0017 (EC 6.2.1.3), no gene assigned.
- Nonanoic Acid [extracellular space] ⇌ Nonanoic Acid [cytosol]. HMR 0176, encoded by SLC27A6 or FABP3 or SLC27A1 or CD36 or SLC27A3 or FABP2 or FABP1 or FABP7 or FABP5 or SLC27A4 or FABP6 or FABP4 or FABP12 or FABP9.
- Heptylic Acid [extracellular space] ⇌ Heptylic Acid [cytosol]. HMR 0170, encoded by SLC27A6 or FABP3 or SLC27A1 or CD36 or SLC27A3 or FABP2 or FABP1 or FABP7 or FABP5 or SLC27A4 or FABP6 or FABP4 or FABP12 or FABP9.
- Undecylic Acid [extracellular space] ⇌ Undecylic Acid [cytosol]. HMR 0183, encoded by SLC27A6 or FABP3 or SLC27A1 or CD36 or SLC27A3 or FABP2 or FABP1 or FABP7 or FABP5 or SLC27A4 or FABP6 or FABP4 or FABP12 or FABP9.
- Valeric Acid [extracellular space] ⇌ Valeric Acid [cytosol]. HMR 0164, encoded by SLC27A6 or FABP3 or SLC27A1 or CD36 or SLC27A3 or FABP2 or FABP1 or FABP7 or FABP5 or SLC27A4 or FABP6 or FABP4 or FABP12 or FABP9.
- Caproic Acid [extracellular space] ⇌ Caproic Acid [cytosol]. HMR 0167, encoded by SLC27A6 or FABP3 or SLC27A1 or CD36 or SLC27A3 or FABP2 or FABP1 or FABP7 or FABP5 or SLC27A4 or FABP6 or FABP4 or FABP12 or FABP9.
- Octanoate (N-C8:0) [extracellular space] ⇌ Octanoate (N-C8:0) [cytosol]. Octanoate Transport via Diffusion, no gene assigned.
- Cholesterol Ester [extracellular space] → Cholesterol Ester [lysosome]. HMR 0019, encoded by SCARB1.
- H2O [cytosol] + ATP [cytosol] + Docosanoic Acid [cytosol] → H+ [cytosol] + ADP [cytosol] + Orthophosphate [cytosol] + Docosanoic Acid [extracellular space]. HMR 0317, encoded by ABCA1.
- H2O [cytosol] + ATP [cytosol] + 13-Docosenoate [cytosol] → H+ [cytosol] + ADP [cytosol] + Orthophosphate [cytosol] + 13-Docosenoate [extracellular space]. HMR 0321, encoded by ABCA1.
- D-Glucosyl-N-Acylsphingosine [cytosol] ⇌ D-Glucosyl-N-Acylsphingosine [extracellular space]. HMR 0770, encoded by GLTP.
- H2O [Golgi apparatus] + ATP [Golgi apparatus] + D-Glucosyl-N-Acylsphingosine [extracellular space] → H+ [Golgi apparatus] + D-Glucosyl-N-Acylsphingosine [Golgi apparatus] + Orthophosphate [Golgi apparatus] + ADP [Golgi apparatus]. Endocytosis of Glucosylceramide, no gene assigned.
- D-Glucosyl-N-Acylsphingosine [Golgi apparatus] → D-Glucosyl-N-Acylsphingosine [extracellular space]. Vesicle Transport of Glucosylceramide from Golgi to Extracellular, no gene assigned.
- H2O [lysosome] + ATP [lysosome] + D-Glucosyl-N-Acylsphingosine [extracellular space] → Orthophosphate [lysosome] + H+ [lysosome] + D-Glucosyl-N-Acylsphingosine [lysosome] + ADP [lysosome]. Endocytosis of Glucosylceramide, no gene assigned.
- H2O [endoplasmic reticulum] + ATP [endoplasmic reticulum] + Mono(Glucosyluronic Acid)Bilirubin [endoplasmic reticulum] → ADP [endoplasmic reticulum] + Mono(Glucosyluronic Acid)Bilirubin [extracellular space] + H+ [endoplasmic reticulum] + Orthophosphate [endoplasmic reticulum]. HMR 1897, encoded by ABCC2 or ABCC1. PMID 16983557, 16847695.
- 3 Sodium [extracellular space] + Succinate [extracellular space] → 3 Sodium [cytosol] + Succinate [cytosol]. HMR_4938, encoded by SLC13A3. PMID 12739168, 12915942.
- 3 Sodium [extracellular space] + Citrate [extracellular space] → 3 Sodium [cytosol] + Citrate [cytosol]. HMR_5996, encoded by SLC7A6 or SLC13A3. PMID 12739168, 12915942.
- 2 Sodium [extracellular space] + Deoxyguanosine [extracellular space] → 2 Sodium [cytosol] + Deoxyguanosine [cytosol]. HMR 6359, encoded by SLC28A3. PMID 12856181.
- 2 Sodium [extracellular space] + Deoxyuridine [extracellular space] → 2 Sodium [cytosol] + Deoxyuridine [cytosol]. HMR 6362, encoded by SLC28A3. PMID 12856181.
- 2 Sodium [extracellular space] + 2-Deoxyadenosine [extracellular space] → 2 Sodium [cytosol] + 2-Deoxyadenosine [cytosol]. HMR 6363, encoded by SLC28A3. PMID 12856181.
- 2 Sodium [extracellular space] + Deoxycytidine [extracellular space] → 2 Sodium [cytosol] + Deoxycytidine [cytosol]. HMR 6364, encoded by SLC28A3. PMID 12856181.
- 2 Sodium [extracellular space] + Deoxyinosine [extracellular space] → 2 Sodium [cytosol] + Deoxyinosine [cytosol]. HMR 6365, encoded by SLC28A3. PMID 12856181.
- Iinosine-5'-Triphosphate [cytosol] ⇌ Iinosine-5'-Triphosphate [extracellular space]. HMR 7898, no gene assigned.
- Deoxyinosine-5'-Triphosphate [cytosol] ⇌ Deoxyinosine-5'-Triphosphate [extracellular space]. HMR 7900, no gene assigned.
- Dihydroneopterin [cytosol] ⇌ Dihydroneopterin [extracellular space]. HMR 7906, no gene assigned.
- Peptidyl-L-Lysine [cytosol] ⇌ Peptidyl-L-Lysine [extracellular space]. HMR 8023, no gene assigned.
- Hydroxy Nifedipine [cytosol] ⇌ Hydroxy Nifedipine [extracellular space]. HMR 8056, no gene assigned.
- Chitin [cytosol] ⇌ Chitin [extracellular space]. HMR 8374, no gene assigned.
- Maltodecaose [cytosol] ⇌ Maltodecaose [extracellular space]. HMR 8567, no gene assigned.
- 2 Sodium [extracellular space] + D-Galactose [extracellular space] → 2 Sodium [cytosol] + D-Galactose [cytosol]. HMR_8877, encoded by SLC5A1.
- Itaconic Acid [cytosol] ⇌ Itaconic Acid [extracellular space]. HMR 9175, no gene assigned.
- Adenosine-5'-Diphosphate-D-Mannose [cytosol] ⇌ Adenosine-5'-Diphosphate-D-Mannose [extracellular space]. HMR 9184, no gene assigned.
- D-Ribulose [cytosol] ⇌ D-Ribulose [extracellular space]. HMR 9185, no gene assigned.
- D-Glucose 1,6-Bisphosphate [cytosol] ⇌ D-Glucose 1,6-Bisphosphate [extracellular space]. HMR 9187, no gene assigned.
- Hyodesoxycholic Acid [cytosol] ⇌ Hyodesoxycholic Acid [extracellular space]. HMR 9188, no gene assigned.
- Glycodeoxycholic Acid [cytosol] ⇌ Glycodeoxycholic Acid [extracellular space]. HMR 9189, no gene assigned.
- D-Serine [extracellular space] → D-Serine [cytosol]. HMR 9191, encoded by SLC7A10 or SLC3A2.
- 2 Sodium [extracellular space] + Lipoate [extracellular space] → 2 Sodium [cytosol] + Lipoate [cytosol]. HMR 9608, encoded by SLC5A6.
- Sodium [extracellular space] + Succinate [extracellular space] → Sodium [cytosol] + Succinate [cytosol]. Na+/succinate symporter, encoded by SLC13A2.
- H+ [extracellular space] + Creatinine [extracellular space] → H+ [cytosol] + Creatinine [cytosol]. HMR 9619, encoded by SLC47A1 or SLC47A2.
- Sodium [extracellular space] + Sulfotaurolithocholate [extracellular space] → Sodium [cytosol] + Sulfotaurolithocholate [cytosol]. HMR 9621, encoded by SLC10A6.
- Glycophosphatidylinositol (Gpi) Signal Sequence (C-Terminal Peptide) [cytosol] ⇌ Glycophosphatidylinositol (Gpi) Signal Sequence (C-Terminal Peptide) [extracellular space]. HMR 9635, no gene assigned.
- 4-Aminobutanal [cytosol] ⇌ 4-Aminobutanal [extracellular space]. HMR 9638, no gene assigned.
- Alloxan [cytosol] ⇌ Alloxan [extracellular space]. HMR 9639, no gene assigned.
- Galactosyl Glucosyl Ceramide [cytosol] ⇌ Galactosyl Glucosyl Ceramide [extracellular space]. HMR 9640, no gene assigned.
- Galactosyl Glucosyl Ceramide [extracellular space] → Galactosyl Glucosyl Ceramide [Golgi apparatus]. Lactosylceramide Endocytosis, no gene assigned.
- Galactosyl Glucosyl Ceramide [extracellular space] → Galactosyl Glucosyl Ceramide [lysosome]. Lactosylceramide Endocytosis, no gene assigned.
- Adenosine-5'-Diphosphate-D-Ribose 2-Phosphate [cytosol] ⇌ Adenosine-5'-Diphosphate-D-Ribose 2-Phosphate [extracellular space]. HMR 9642, no gene assigned.
- (Gal)4 (Glc)1 (GlcNAc)3 (LFuc)2 (Cer)1 [cytosol] ⇌ (Gal)4 (Glc)1 (GlcNAc)3 (LFuc)2 (Cer)1 [extracellular space]. HMR 9644, no gene assigned.
- V3(Neuac)2-Gb5Cer ((Gal)3 (GalNAc)1 (Glc)1 (Neu5Ac)2 (Cer)1) [cytosol] ⇌ V3(Neuac)2-Gb5Cer ((Gal)3 (GalNAc)1 (Glc)1 (Neu5Ac)2 (Cer)1) [extracellular space]. HMR 9647, no gene assigned.
- ((N-Acetyl-D-Glucosaminyl)5-(Alpha-D-Mannosyl)2-Beta-D-Mannosyl-Diacetylchitobiosyl)-L-Asparagine (Protein) [cytosol] ⇌ ((N-Acetyl-D-Glucosaminyl)5-(Alpha-D-Mannosyl)2-Beta-D-Mannosyl-Diacetylchitobiosyl)-L-Asparagine (Protein) [extracellular space]. HMR 9648, no gene assigned.
- Homovanillate [cytosol] → Homovanillate [extracellular space]. HMR 9652, no gene assigned.
- 4 Hydroxy Retinoic Acid [cytosol] ⇌ 4 Hydroxy Retinoic Acid [extracellular space]. HMR 9656, no gene assigned.
- 2-Keto-3-Deoxy-D-Glycero-D-Galactononic Acid [cytosol] ⇌ 2-Keto-3-Deoxy-D-Glycero-D-Galactononic Acid [extracellular space]. HMR 9657, no gene assigned.
- M3Gacpail Prot Heparan Sulfate [cytosol] ⇌ M3Gacpail Prot Heparan Sulfate [extracellular space]. HMR 9658, no gene assigned.
- ({[(mannosyl),(phosphoethanolaminyl)]-dimannosyl},{phosphoethanolaminyl})-mannosyl-glucosaminyl-acylphosphatidylinositol-Protein (M4B) [cytosol] ⇌ ({[(mannosyl),(phosphoethanolaminyl)]-dimannosyl},{phosphoethanolaminyl})-mannosyl-glucosaminyl-acylphosphatidylinositol-Protein (M4B) [extracellular space]. HMR 9663, no gene assigned.
- Dolichol, Human Liver Homolog [cytosol] → Dolichol, Human Liver Homolog [extracellular space]. HMR 9720, no gene assigned.
- H2O [cytosol] + ATP [cytosol] + Cholic acid-24glucuronide, CA-24G [cytosol] → H+ [cytosol] + ADP [cytosol] + Orthophosphate [cytosol] + Cholic acid-24glucuronide, CA-24G [extracellular space]. Glucuronidated bile acid excretion (CA-24G), encoded by ABCC3 or ABCC3 or ABCC3 or ABCC2 or ABCG2. PMID 10529008, 25210150. Glucuronidated bile acids in the liver are readily excreted into urine and/or bile. Glucuronidated BAs in the ileocyte and colonocyte are exported across apical membrane by MRP2 or ABCG2 or across the basolateral membrane by MRP3. AH
- Cholic acid-24glucuronide, CA-24G [cytosol] ⇌ Cholic acid-24glucuronide, CA-24G [endoplasmic reticulum]. Glucuronidated Compound Transport (CA-24G), no gene assigned. Based on BILDGLCURtr on VMH, which transports similar compound. AH
- H2O [cytosol] + ATP [cytosol] + Chenodeoxycholic acid-24glucuronide, CDCA-24G [cytosol] → H+ [cytosol] + ADP [cytosol] + Orthophosphate [cytosol] + Chenodeoxycholic acid-24glucuronide, CDCA-24G [extracellular space]. Glucuronidated bile acid excretion (CDCA-24G), encoded by ABCC3 or ABCB11 or ABCC3 or ABCC3 or ABCC2 or ABCG2. PMID 10529008, 25210150. Glucuronidated bile acids in the liver are readily excreted into urine and/or bile. Glucuronidated BAs in the ileocyte and colonocyte are exported across apical membrane by MRP2 or ABCG2 or across the basolateral membrane by MRP3. AH
- Chenodeoxycholic acid-24glucuronide, CDCA-24G [cytosol] ⇌ Chenodeoxycholic acid-24glucuronide, CDCA-24G [endoplasmic reticulum]. Glucuronidated Compound Transport (CDCA-24G), no gene assigned. Based on BILDGLCURtr on VMH, which transports similar compound. AH
- H2O [cytosol] + ATP [cytosol] + Chenodeoxycholic acid-3glucuronide, CDCA-3G [cytosol] → H+ [cytosol] + ADP [cytosol] + Orthophosphate [cytosol] + Chenodeoxycholic acid-3glucuronide, CDCA-3G [extracellular space]. Glucuronidated bile acid excretion (CDCA-3G), encoded by ABCC3 or ABCB11 or ABCC3 or ABCC3 or ABCC2 or ABCG2. PMID 10529008, 25210150. Glucuronidated bile acids in the liver are readily excreted into urine and/or bile. Glucuronidated BAs in the ileocyte and colonocyte are exported across apical membrane by MRP2 or ABCG2 or across the basolateral membrane by MRP3. AH
- Chenodeoxycholic acid-3glucuronide, CDCA-3G [cytosol] ⇌ Chenodeoxycholic acid-3glucuronide, CDCA-3G [endoplasmic reticulum]. Glucuronidated Compound Transport (CDCA-3G), no gene assigned. Based on BILDGLCURtr on VMH, which transports similar compound. AH
- H2O [cytosol] + ATP [cytosol] + Deoxycholic acid-24glucuronide, CDA-24G [cytosol] → H+ [cytosol] + ADP [cytosol] + Orthophosphate [cytosol] + Deoxycholic acid-24glucuronide, CDA-24G [extracellular space]. Glucuronidated bile acid excretion (DCA-24g), encoded by ABCC3 or ABCB11 or ABCC3 or ABCC3 or ABCC2 or ABCG2. PMID 10529008, 25210150. Glucuronidated bile acids in the liver are readily excreted into urine and/or bile. Glucuronidated BAs in the ileocyte and colonocyte are exported across apical membrane by MRP2 or ABCG2 or across the basolateral membrane by MRP3. AH
- Deoxycholic acid-24glucuronide, CDA-24G [cytosol] ⇌ Deoxycholic acid-24glucuronide, CDA-24G [endoplasmic reticulum]. Glucuronidated Compound Transport (DCA-24g), no gene assigned. Based on BILDGLCURtr on VMH, which transports similar compound. AH
- H2O [cytosol] + ATP [cytosol] + Deoxycholic acid-3glucuronide, CDA-3G [cytosol] → H+ [cytosol] + ADP [cytosol] + Orthophosphate [cytosol] + Deoxycholic acid-3glucuronide, CDA-3G [extracellular space]. Glucuronidated bile acid excretion (DCA-3G), encoded by ABCC3 or ABCB11 or ABCC3 or ABCC3 or ABCC2 or ABCG2. PMID 10529008, 25210150. Glucuronidated bile acids in the liver are readily excreted into urine and/or bile. Glucuronidated BAs in the ileocyte and colonocyte are exported across apical membrane by MRP2 or ABCG2 or across the basolateral membrane by MRP3. AH
- Deoxycholic acid-3glucuronide, CDA-3G [cytosol] ⇌ Deoxycholic acid-3glucuronide, CDA-3G [endoplasmic reticulum]. Glucuronidated Compound Transport (DCA-3G), no gene assigned. Based on BILDGLCURtr on VMH, which transports similar compound. AH
- H2O [cytosol] + ATP [cytosol] + Hyocholic acid-24glucuronide, HCA-24G [cytosol] → H+ [cytosol] + ADP [cytosol] + Orthophosphate [cytosol] + Hyocholic acid-24glucuronide, HCA-24G [extracellular space]. Glucuronidated bile acid excretion (HCA-24G), encoded by ABCC3 or ABCB11 or ABCC3 or ABCC3 or ABCC2 or ABCG2. PMID 10529008, 25210150. Glucuronidated bile acids in the liver are readily excreted into urine and/or bile. Glucuronidated BAs in the ileocyte and colonocyte are exported across apical membrane by MRP2 or ABCG2 or across the basolateral membrane by MRP3. AH
- Hyocholic acid-24glucuronide, HCA-24G [cytosol] ⇌ Hyocholic acid-24glucuronide, HCA-24G [endoplasmic reticulum]. Glucuronidated Compound Transport (HCA-24G), no gene assigned. Based on BILDGLCURtr on VMH, which transports similar compound. AH
- H2O [cytosol] + ATP [cytosol] + Hyocholic acid-6glucuronide, HCA-6G [cytosol] → H+ [cytosol] + ADP [cytosol] + Orthophosphate [cytosol] + Hyocholic acid-6glucuronide, HCA-6G [extracellular space]. Glucuronidated bile acid excretion (HCA-6G), encoded by ABCC3 or ABCB11 or ABCC3 or ABCC3 or ABCC2 or ABCG2. PMID 10529008, 25210150. Glucuronidated bile acids in the liver are readily excreted into urine and/or bile. Glucuronidated BAs in the ileocyte and colonocyte are exported across apical membrane by MRP2 or ABCG2 or across the basolateral membrane by MRP3. AH
- Hyocholic acid-6glucuronide, HCA-6G [cytosol] ⇌ Hyocholic acid-6glucuronide, HCA-6G [endoplasmic reticulum]. Glucuronidated Compound Transport (HCA-6G), no gene assigned. Based on BILDGLCURtr on VMH, which transports similar compound. AH
- H2O [cytosol] + ATP [cytosol] + Hyodeoxycholic acid-24glucuronide, HDCA-24G [cytosol] → H+ [cytosol] + ADP [cytosol] + Orthophosphate [cytosol] + Hyodeoxycholic acid-24glucuronide, HDCA-24G [extracellular space]. Glucuronidated bile acid excretion (HDCA-24G), encoded by ABCC3 or ABCB11 or ABCC3 or ABCC3 or ABCC2 or ABCG2. PMID 10529008, 25210150. Glucuronidated bile acids in the liver are readily excreted into urine and/or bile. Glucuronidated BAs in the ileocyte and colonocyte are exported across apical membrane by MRP2 or ABCG2 or across the basolateral membrane by MRP3. AH
- Hyodeoxycholic acid-24glucuronide, HDCA-24G [cytosol] ⇌ Hyodeoxycholic acid-24glucuronide, HDCA-24G [endoplasmic reticulum]. Glucuronidated Compound Transport (HDCA-24G), encoded by unknown gene. Based on BILDGLCURtr on VMH, which transports similar compound. AH
- H2O [cytosol] + ATP [cytosol] + Hyodeoxycholic acid-6glucuronide, HDCA-6G [cytosol] → H+ [cytosol] + ADP [cytosol] + Orthophosphate [cytosol] + Hyodeoxycholic acid-6glucuronide, HDCA-6G [extracellular space]. Glucuronidated bile acid excretion (HDCA-6G), encoded by ABCC3 or ABCB11 or ABCC3 or ABCC3 or ABCC2 or ABCG2. PMID 10529008, 25210150. Glucuronidated bile acids in the liver are readily excreted into urine and/or bile. Glucuronidated BAs in the ileocyte and colonocyte are exported across apical membrane by MRP2 or ABCG2 or across the basolateral membrane by MRP3. AH
- Hyodeoxycholic acid-6glucuronide, HDCA-6G [cytosol] ⇌ Hyodeoxycholic acid-6glucuronide, HDCA-6G [endoplasmic reticulum]. Glucuronidated Compound Transport (HDCA-6G), no gene assigned. Based on BILDGLCURtr on VMH, which transports similar compound. AH
- H2O [cytosol] + ATP [cytosol] + Lithocholic acid-24glucuronide, CDCA-24G [cytosol] → H+ [cytosol] + ADP [cytosol] + Orthophosphate [cytosol] + Lithocholic acid-24glucuronide, CDCA-24G [extracellular space]. Glucuronidated bile acid excretion (LCA-24G), encoded by ABCC3 or ABCB11 or ABCC3 or ABCC3 or ABCC2 or ABCG2. PMID 10529008, 25210150. Glucuronidated bile acids in the liver are readily excreted into urine and/or bile. Glucuronidated BAs in the ileocyte and colonocyte are exported across apical membrane by MRP2 or ABCG2 or across the basolateral membrane by MRP3. AH
- Lithocholic acid-24glucuronide, CDCA-24G [cytosol] ⇌ Lithocholic acid-24glucuronide, CDCA-24G [endoplasmic reticulum]. Glucuronidated Compound Transport (LCA-24G), no gene assigned. Based on BILDGLCURtr on VMH, which transports similar compound. AH
- H2O [cytosol] + ATP [cytosol] + Lithocholic acid-3glucuronide, CDCA-3G [cytosol] → H+ [cytosol] + ADP [cytosol] + Orthophosphate [cytosol] + Lithocholic acid-3glucuronide, CDCA-3G [extracellular space]. Glucuronidated bile acid excretion (LCA-3G), encoded by ABCC3 or ABCB11 or ABCC3 or ABCC3 or ABCC2 or ABCG2. PMID 10529008, 25210150. Glucuronidated bile acids in the liver are readily excreted into urine and/or bile. Glucuronidated BAs in the ileocyte and colonocyte are exported across apical membrane by MRP2 or ABCG2 or across the basolateral membrane by MRP3. AH